alpha-Tocopherol
KEGG compound C02477
Also called: Vitamin E

## Properties
* Formula: C29H50O2
* Exact mass: 430.3811
* Mol weight: 430.71

## Reactions
* S-Adenosyl-L-methionine + gamma-Tocopherol <=> S-Adenosyl-L-homocysteine + alpha-Tocopherol (R07236, EC 2.1.1.95)
* beta-Tocopherol <=> alpha-Tocopherol (R07508)

## Pathways
* Ubiquinone and other terpenoid-quinone biosynthesis (map00130)
* Biosynthesis of plant secondary metabolites (map01060)
* Metabolic pathways (map01100)
* Biosynthesis of secondary metabolites (map01110)
* Biosynthesis of cofactors (map01240)
* Ferroptosis (map04216)
* Vitamin digestion and absorption (map04977)

## Modules
* Tocopherol/tocotorienol biosynthesis, homogentisate + phytyl/geranylgeranyl-PP => tocopherol/tocotorienol (M00112)

## Classification
* Compounds with biological roles > Vitamins and cofactors > Vitamins > Fat-soluble vitamins
* Lipids > PR  Prenol lipids > PR02 Quinones and hydroquinones > PR0202 Vitamin E
* Classification of Japanese OTC drugs > Nourishing tonics and health supplements > 34 Vitamin E based drugs
* Risk category of Japanese OTC drugs > Third-class OTC drugs > Inorganic and organic chemicals > Tocopherol

## Cross-references
* CAS: 59-02-9
* PubChem: 5492
* ChEBI: 18145
* LIPIDMAPS: LMPR02020001
* KNApSAcK: C00007366
* PDB-CCD: VIV[PDBj]
* J-GLOBAL: J24.260H
